Drug: Ecamsule (USP/INN)
KEGG drug D03932
Also called: Mexoryl SX

[Properties]
  Formula: C28H34O8S2
  Exact mass: 562.1695
  Mol weight: 562.70

[Efficacy]
  Ultraviolet screen

[Classification]
  Rx-to-OTC switch list in the USA [br08315.html]

[Comment]
  Component of Anthelios Sx (TN)

[Cross-references]
  CAS: 92761-26-7
  PubChem: 47205920
  LigandBox: D03932
